SGK group
Homo sapiens, Phospho.ELM

Substrates and sites (12):
- FOXO3 (forkhead box O3): T32 FEPQSRPRSCTWPLQRPELQA; S253 SGKAPRRRAVSMDNSNKYTKS; S315 AWTDFRSRTNSNASTVSGRLS; PMID 11154281
- HTT (huntingtin): S421 EESGGRSRSGSIVELIAGGGS; PMID 14725621
- KCNJ1 (potassium inwardly rectifying channel subfamily J member 1): S44 GHSRQRARLVSKDGRCNIEFG; PMID 12878206
- GSK3B (glycogen synthase kinase 3 beta): S21 AESCKPVQQPSAFGSMKVSRD; PMID 12054501
- CREB1 (cAMP responsive element binding protein 1): S133 KRREILSRRPSYRKILNDLSS; PMID 15733869
- NEDD4L (NEDD4 like E3 ubiquitin protein ligase): S342 REPSSRLRSCSVTDAVAEQGH; T367 SAPAGRARSSTVTGGEEPTPS; S448 EPQIRRPRSLSSPTVTLSAPL; PMID 12911626, 16716084, 15140763, 15677482
- CARHSP1 (calcium regulated heat stable protein 1): S52 PLPTRRTRTFSATVRASQGPV; PMID 15910284
- NDRG1 (N-myc downstream regulated 1): T328 ASMTRLMRSRTASGSSVTSLD; S330 MTRLMRSRTASGSSVTSLDGT; T346 SLDGTRSRSHTSEGTRSRSHT; T356 TSEGTRSRSHTSEGTRSRSHT; PMID 15461589
- FOXO1 (forkhead box O1): T24 FEPLPRPRSCTWPLPRPEFSQ; S256 SGKSPRRRAASMDNNSKFAKS; S319 NWSTFRPRTSSNASTISGRLS; PMID 11410590
- MAP3K3 (mitogen-activated protein kinase kinase kinase 3): S166 QPPEPRSRHLSVSSQNPGRSS; S337 QYLDPRGRLRSADSENALSVQ; PMID 12761204
- BRAF (B-Raf proto-oncogene, serine/threonine kinase): S365 NQFGQRDRSSSAPNVHINTIE; PMID 11410590
- NDRG2 (NDRG family member 2): T330 SCMTRLSRSRTASLTSAASVD; S332 MTRLSRSRTASLTSAASVDGN; T348 SVDGNRSRSRTLSQSSESGTL; PMID 15461589
